3-carene biosynthesis

Source: MetaCyc pathway diagram

Processes:
1. geranyl diphosphate => (+)-3-carene + diphosphate
   catalysed by: 3-carene synthase; R-linalool synthase

Identifier: PWY-6451
